hspb1 (ZFIN:ZDB-GENE-030326-4)
Organism: Danio rerio
Type: Gene Ontology causal activity model

Annotated activities:
- hspb1 acts causally upstream of or within response to heat [direct assay: PMID 15878347]
- hspb1 acts causally upstream of or within regulation of myofibril size [mutant phenotype: PMID 23313812]
- hspb1 acts causally upstream of or within response to arsenic-containing substance [direct assay: PMID 18037593]
Other statements:
- hspb1 (located in cytoplasm) [direct assay: PMID 15878347]
- hspb1 (located in not nucleolus) [direct assay: PMID 15878347]
- hspb1 (located in nucleus) [direct assay: PMID 15878347]